Ube2g1 (MGI:MGI:1914378)
GO-CAM causal activity model. Organism: Mus musculus.

Annotated activities:
- Ube2g1 acts causally upstream of or within protein catabolic process [GO_REF:0000008]
- Ube2g1 has ubiquitin conjugating enzyme activity [GO_REF:0000008]